Sp1, Nfkb1, Runx1 mouse PMID:24736457
GO-CAM causal activity model. Organism: Mus musculus.

Activities:
1. activity of Runx1 [sequence similarity: PMID 24736457]
   is causally upstream of or within step 2 (gene expression) [sequence similarity: PMID 24736457]
2. gene expression
   input: Baalc [PMID 24736457]
3. activity of Sp1 [sequence similarity: PMID 24736457]
   is causally upstream of or within gene expression [sequence similarity: PMID 24736457]
4. activity of Nfkb1 [sequence similarity: PMID 24736457]
   is causally upstream of or within gene expression [sequence similarity: PMID 24736457]
5. RNA polymerase II cis-regulatory region sequence-specific DNA binding, enabled by Sp1 [sequence similarity: PMID 24736457]
6. RNA polymerase II cis-regulatory region sequence-specific DNA binding, enabled by Nfkb1 [sequence similarity: PMID 24736457]

Gene products: Baalc, Nfkb1, Runx1, Sp1